Organism: Pseudomonas syringae pv. syringae (strain B728a)

Sub-pathway: D-glyceraldehyde 3-phosphate and acetaldehyde from 2-deoxy-alpha-D-ribose 1-phosphate
Step 2 of 2: Deoxyribose-phosphate aldolase, gene deoC (Psyr_4491), UniProt Q4ZMV1, EC 4.1.2.4
  2-deoxy-D-ribose 5-phosphate = D-glyceraldehyde 3-phosphate + acetaldehyde [RHEA:12821] PMID:33677085
  Regulation: Partially inhibited by acetaldehyde (PubMed:33677085). After incubation for 2, 4 and 6 hours in 300 mM acetaldehyde at 25 degrees Celsius, retains approximately 61.32%, 42.33% and 34.73% of the initial 2-deoxy-D-ribose-5-phosphate (DR5P) cleavage activity, respectively (PubMed:33677085).
  Location: Cytoplasm
  Function: Catalyzes a reversible aldol reaction between acetaldehyde and D-glyceraldehyde 3-phosphate to generate 2-deoxy-D-ribose 5-phosphate.
  Function: In vitro, DERA can catalyze the aldol condensation of chloroacetaldehyde (CHAD) and acetaldehyde (ACD), yielding (S)-4-chloro-3-hydroxybutanal ((S)-CHB), which can combine with another aldehyde to form (3R,5S)-6-chloro-2,4,6-trideoxyhexapyranose (CTeHP), a key intermediate for statin drugs.
  Evidence for the pathway: by sequence model

Pathway: 2-deoxy-D-ribose 1-phosphate degradation (carbohydrate degradation) in Pseudomonas syringae pv. syringae (strain B728a).
